2,3-O-digalloyl-1,4,6-tri-O-beta-D-galloylglucose (cpd25510) in ModelSEED biochemistry

formula C55H39O34, charge -1, mass 1244.0; SMILES O=C(OC[C@H]1O[C@@H](OC(=O)c2cc(O)c(O)c(O)c2)[C@H](OC(=O)c2cc(O)c(O)c(OC(=O)c3cc(O)c([O-])c(O)c3)c2)[C@@H](OC(=O)c2cc(O)c(O)c(OC(=O)c3cc(O)c(O)c(O)c3)c2)[C@@H]1OC(=O)c1cc(O)c(O)c(O)c1)c1cc(O)c(O)c(O)c1; InChIKey CWFXJAOBRIWZTE-YIVDHKKMSA-M

MetaCyc CPD-8955

Formed in:
- beta-Glucogallin + 2-O-digalloyl-1,3,4,6-tetra-O-beta-D-galloylglucose <=> beta-D-Glucose + 2,3-O-digalloyl-1,4,6-tri-O-beta-D-galloylglucose (rxn25109, EC 2.3.1.-)
- beta-Glucogallin + 2-O-digalloyl-1,3,4,6-tetra-O-beta-D-galloylglucose <=> D-Glucose + 2,3-O-digalloyl-1,4,6-tri-O-beta-D-galloylglucose (rxn47353)